HSPA1B: pathway-derived functional interactions
Reactome functional interaction network. Organism: Homo sapiens.

- HSPA1B acts on and is acted on by [activation, catalysis, same complex, shared input] DNAJA1, DNAJA2, DNAJA4.
- HSPA1B inhibits (-) [inhibition] GPR37, PRKN, SNCA, STUB1, UBE2D1.
- HSPA1B inhibits (-) and is acted on by [activation, inhibition] ILF3, MDM2, PRKRA.
- HSPA1B is acted on by [activation, same complex, shared input] EIF2AK2.
- HSPA1B is acted on by [activation] RPS19BP1.
- HSPA1B is acted on by [catalysis, expression control] EP300.
- HSPA1B is acted on by [catalysis, same complex] DNAJB1.
- HSPA1B is acted on by [catalysis] AAAS, BAG1, BAG2, BAG3, BAG4, BAG5, CREBBP, DNAJB6, DNAJC2, DNAJC7, HSPH1, NDC1, NUP107, NUP133, NUP153, NUP155, NUP160, NUP188, NUP205, NUP210, NUP214, NUP35, NUP37, NUP42, NUP43, NUP50, NUP54, NUP58, NUP62, NUP85, NUP88, NUP93, NUP98, POM121, POM121C, RAE1, RANBP2, SEC13, SEH1L, TPR.
- HSPA1B is acted on by [expression control, same complex, shared input] HSF1.
- HSPA1B is acted on by [expression control, same reaction] STAT1, STAT3.
- HSPA1B is acted on by [expression control] FOS, JUN, NFIC, PPARGC1A, SIN3A, SIRT6, SMARCA4, SMARCB1, SP1, TAF1, TAL1, TFAP2A, ZBTB7A.
- HSPA1B is functionally linked, without direction, to [same complex, same reaction] EIF4G1, HNRNPD, HSPA8, HSPB1, PABPC1.
- HSPA1B is functionally linked, without direction, to [same complex, shared input] FKBP4, FKBP5, HIKESHI, HSP90AA1, HSP90AB1, SIRT1, STIP1.
- HSPA1B is functionally linked, without direction, to [same complex] CENPS, CENPX, FAAP100, FAAP20, FAAP24, FANCA, FANCB, FANCC, FANCE, FANCF, FANCG, FANCL, FANCM, IFNGR1, JAK2, PPARA.
- HSPA1B is functionally linked, without direction, to [same reaction] ADAR, DNAJC3, DUS2, MAPK1, MAPK3, NCK1, NPM1, RPS27A, SNCB, SPHK1, TARBP2, TOR2A, UBA52, UBB, UBC.
- HSPA1B is functionally linked, without direction, to [shared input] PTGES3.
- HSPA1B is inhibited by (-) [inhibition] CCAR2, ST13.